Glycerol degradation via glycerol kinase pathway in Burkholderia orbicola (strain AU 1054)

Class: Polyol metabolism

Sub-pathway: sn-glycerol 3-phosphate from glycerol
Step 1 of 1: Glycerol kinase, gene glpK (Bcen_2067), UniProt Q1BTT7, EC 2.7.1.30
  glycerol + ATP = sn-glycerol 3-phosphate + ADP + H(+) [RHEA:21644]
  Regulation: Inhibited by fructose 1,6-bisphosphate (FBP).
  Function: Key enzyme in the regulation of glycerol uptake and metabolism. Catalyzes the phosphorylation of glycerol to yield sn-glycerol 3-phosphate.
  Evidence for the pathway: by sequence model
